Caption: This illustrates the PANSS total computer-based model that was based upon the neuroarchitecture and neurophysiology of the ventral striatum for a direct pathway medium spiny neuron (MSN), whose activation is driven by afferent projections from the cortex (further modulated by the D2 receptor), and background gating signals from hippocampus and amygdala and modulated by dopamine afferents from the ventral tegmental area through the D1 receptor. We combine this model with a similar model for the indirect pathway where postsynaptic D2 receptors modulate the excitability of the MSN. Serotonergic and noradrenergic tone is determined by dorsal raphe and locus coeruleus activity, while the cholinergic activity is derived from tonically active interneurons. Pharmacological agents can affect the model in a number of different ways . We calculate the effect of the drug dose-combinations in the receptor competition model (as an example here the Dopamine DA receptor competition model), a set of differential equations that simulates the competition between neurotransmitter and active drug moiety under physiologically realistic conditions of presynaptic neuronal firing and autoreceptor coupling (see text for more details). Ten biological coupling parameters are fixed by optimizing the correlation outcome of this model for a large number of antipsychotic drug-dose combinations (43) and their reported clinical efficacy on PANSS total score (Rec = Receptor).
Paper: Blinded Prospective Evaluation of Computer-Based Mechanistic Schizophrenia Disease Model for Predicting Drug Response. Hugo Geerts, et al. PLoS One. 2012;7(12):e49732. PMC3522663, F1
Pathway figure: Blinded Prospective Evaluation of Computer-Based Mechanistic Schizophrenia Disease Model for Predicting Drug Response
